Reaction catalysed:
- an L-glycol + NADP(+) = a 2-hydroxycarbonyl + NADPH + H(+)
- an L-glycol + NAD(+) = a 2-hydroxycarbonyl + NADH + H(+)
Rhea reactions: an L-glycol + NADP(+) = a 2-hydroxycarbonyl + NADPH + H(+) (RHEA:10324); an L-glycol + NAD(+) = a 2-hydroxycarbonyl + NADH + H(+) (RHEA:10328)

This is EC 1.1.1.185, L-glycol dehydrogenase.
Class: Oxidoreductases (EC 1.-.-.-) > Acting on the CH-OH group of donors (EC 1.1.-.-) > With NAD(+) or NADP(+) as acceptor (EC 1.1.1.-)
Comments:
- The 2-hydroxycarbonyl compound formed can be further oxidized to a vicinal dicarbonyl compound.
- In the reverse direction, vicinal diketones, glyceraldehyde, glyoxal, methylglyoxal, 2-oxo-hydroxyketones and 2-ketoacid esters can be reduced.
